MNXR202541: reaction in the MetaNetX namespace

Reaction: acetoin (MNXM1092472) + NADH (MNXM10) + H(+) (MNXM1) + NH4(+) (MNXM729302) = 3-aminobutan-2-ol (MNXM147766) + NAD(+) (MNXM8) + H2O (WATER)
Mass and charge balanced.
Compounds:
- acetoin (MNXM1092472; chebi:15688), C4H8O2, charge 0, SMILES CC(=O)C(C)O
- NADH (MNXM10; chebi:57945), C21H27N7O14P2, charge -2, SMILES NC(=O)C1=CN([C@@H]2O[C@H](COP(=O)([O-])OP(=O)([O-])OC[C@H]3O[C@@H](N4C=NC5=C4N=CN=C5N)[C@H](O)[C@@H]3O)[C@@H](O)[C@H]2O)C=CC1
- H(+) (MNXM1; mnx:PROTON), H, charge 1, SMILES [H+]
- NH4(+) (MNXM729302; chebi:28938), H4N, charge 1, SMILES [H][N+]([H])([H])[H]
- 3-aminobutan-2-ol (MNXM147766; chebi:195440), C4H12NO, charge 1, SMILES CC([NH3+])C(C)O
- NAD(+) (MNXM8; chebi:57540), C21H26N7O14P2, charge -1, SMILES NC(=O)C1=CC=C[N+]([C@@H]2O[C@H](COP(=O)([O-])OP(=O)([O-])OC[C@H]3O[C@@H](N4C=NC5=C4N=CN=C5N)[C@H](O)[C@@H]3O)[C@@H](O)[C@H]2O)=C1
- H2O (WATER; mnx:WATER), H2O, charge 0, SMILES [H]O[H]

The same reaction in each source database:
- Rhea 76879: 3-aminobutan-2-ol + NAD(+) + H2O = acetoin + NH4(+) + NADH + H(+)
